Hippo pathway
Intrinsic and extrinsic regulatory mechanisms are required to form and maintain a lens of the correct size and shape. J.W. McAvoy, et al. Exp Eye Res. ;156:34-40. PMC5360546, F4

Hippo pathway. With low FGF stimulus, the Hippo pathway of off and YAP localizes to the nucleus and promotes proliferation. When high FGF stimulus, Hippo is on and YAP is phosphorylated. It is restricted to the cytoplasm where it is degraded.

Candidate Homo sapiens genes, from OCR of the figure and alias matching: MST1, SAV1, LATS1
